Organism: Bacillus subtilis 168
Source: SubtiWiki functional category

Genes and their functions:
- aimA (BSU_02120): low affinity uptake of serine, glutamate, asparagine, glycine, alanine, and beta-alanine
   product: amino acid importer A
   reaction: uptake of serine [PMID 32743959], glutamate [PMID 33481774], asparagine [PMID 38193659], glycine [PMID 38470260], diaminopropionate [PMID 38470260], alanine [PMID 38470260], and beta-alanine [PMID 38470260] (symport with H+)
   kinetics: KS for glutamate:; - 3.2 mM (at external KCl concentration of 0.1 mM) [PMID 33481774]; - 2.3 mM (at external KCl concentration of 5 mM) [PMID 33481774]
   localization: membrane [PMID 18763711]
- alaP (BSU_30530): uptake of D- and L-alanine and of ß-alanine
   product: alanine permease
   reaction: uptake of D- and L-alanine and of ß-alanine [PMID 38470260, 33155333]
   localization: Cell membrane (according to UniProt)
- coaA (BSU_23760): biosynthesis of coenzyme A
   product: pantothenate kinase, pantetheine kinase
   EC: 2.7.1.33
   reaction: (R)-pantothenate + ATP => (R)-4'-phosphopantothenate + ADP + H+ [PMID 39194188]; pantetheine + ATP => phosphopantetheine + ADP + H+ [PMID 39194188]
- coaBC (BSU_15700): biosynthesis of coenzyme A
   product: phosphopantothenoyl-cysteine synthetase/decarboxylase
   EC: 4.1.1.36
   reaction: H+ + N-4-phosphopantothenoyl-cysteine => CO2 + 4'-phosphopantetheine [PMID 39194188]; (R)-4'-phosphopantothenate + CTP + L-cysteine => CMP + diphosphate + H+ + N-4-phosphopantothenoyl-cysteine [PMID 39194188]
   essential: yes
- coaD (BSU_15020): biosynthesis of coenzyme A
   product: phosphopantetheine adenylyltransferase
   EC: 2.7.7.3
   reaction: ATP + phosphopantetheine + H+ => 3'-dephospho-CoA + diphosphate [PMID 39194188]
   localization: cytoplasm (according to Swiss-Prot)
   essential: yes
- coaE (BSU_29060): synthesis of coenzyme A
   product: dephospho-CoA kinase
   EC: 2.7.1.24
   reaction: 3'-dephospho-CoA + ATP => ADP + coenzyme A + H+ [PMID 39194188]
   modification: phosphorylated on ser/ thr/ tyr [PMID 16493705]
   essential: yes
- coaX (BSU_00700): biosynthesis of coenzyme A
   product: pantothenate kinase
   EC: 2.7.1.33
   reaction: (R)-pantothenate + ATP => (R)-4'-phosphopantothenate + ADP + H+ [PMID 39194188]
   cofactors: requires NH4+ for activity [PMID 24784177]
   localization: cytoplasm (according to UniProt)
- ilvC (BSU_28290): biosynthesis of branched-chain amino acids and coenzyme A
   product: ketol-acid reductoisomerase (2-acetolactate, ketopantoate)
   EC: 1.1.1.86
   reaction: (2R)-2,3-dihydroxy-3-methylbutanoate + NADP+ => (2S)-2-acetolactate + H+ + NADPH (according to UniProt); (2R,3R)-2,3-dihydroxy-3-methylpentanoate + NADP+ => (S)-2-ethyl-2-hydroxy-3-oxobutanoate + H+ + NADPH (according to UniProt); ketopantoate + H+ + NADPH => (R)-pantoate + NADP+ [PMID 39194188]
   modification: phosphorylated on Arg-298 [PMID 22517742]; phosphorylated on Ser-338 [PMID 20509597]
- panB (BSU_22430): biosynthesis of coenzyme A
   product: alpha-ketoisovalerate hydroxymethyltransferase
   EC: 2.1.2.11
   reaction: (6R)-5,10-methylene-5,6,7,8-tetrahydrofolate + alpha-ketoisovalerate + H2O => (6S)-5,6,7,8-tetrahydrofolate + ketopantoate [PMID 39194188]
   localization: cytoplasm (according to Swiss-Prot)
- panC (BSU_22420): biosynthesis of coenzyme A
   product: pantothenate synthetase
   EC: 6.3.2.1
   reaction: (R)-pantoate + ATP + beta-alanine => (R)-pantothenate + AMP + diphosphate + H+ [PMID 39194188]
   localization: cytoplasm (according to Swiss-Prot)
- panD (BSU_22410): biosynthesis of coenzyme A
   product: L-aspartate-α-decarboxylase
   EC: 4.1.1.11
   reaction: H+ + L-aspartate => beta-alanine + CO2 [PMID 36341775]
   modification: autocleavage between Gly-24 and Ser-25 to yield the active pyruvyl cofactor that catalyzes decarboxylation [PMID 30073608]
- panE (BSU_15110): biosynthesis of coenzyme A
   product: ketopantoate reductase
   EC: 1.1.1.169
   reaction: ketopantoate + H+ + NADPH => (R)-pantoate + NADP+ [PMID 39194188]
   localization: cytoplasm (according to Swiss-Prot)
- panG (BSU_14440): biosynthesis of coenzyme A
   product: ketopantoate reductase
   EC: 1.1.1.-
   reaction: ketopantoate + H+ + NADPH => (R)-pantoate + NADP+ [PMID 39194188]
- panU (BSU_10370): uptake of pantothenate
   product: S protein of pantothenate ECF transporter
   reaction: uptake of pantothenate [PMID 39194188]
   localization: membrane associated [PMID 18763711]

This is the category Biosynthesis of coenzyme A

Parent categories: Metabolism > Additional metabolic pathways > Biosynthesis of cofactors
